Organism: Homo sapiens

Regulation collected from pathway and interaction resources:
1. Binding partners, no direction known: CCDC85B [HPRD, SPIKE; PMID 16189514]; RHOXF2 [HPRD, SPIKE; PMID 16189514]

Intercellular roles and location: intracellular

Target: UTP6
Identifier: Q9NYH9
Protein name: U3 small nucleolar RNA-associated protein 6 homolog